A glycan

Properties
  Mass: 1881.5
  Composition: (GlcNAc)2 (Man)8 (P)2

Name of this glycan: (GlcNAc)2 (Man)8 (P)2
KEGG glycan G04424

Cross-references
  CCSD
  GlyTouCan: G35729NE
  JCGGDB: JCGG-STR010937
